Candidate Homo sapiens genes, from OCR of the figure and alias matching: RTE1, EBF2, EBF1

Caption: Expression of ethylene signaling genes in wild-type (WT) and CKX-4 tubers after GA3-induced tuber sprouting. Expression data of differentially expressed ESTs representing genes of the ethylene signaling pathway are shown in the left-hand panel and a schematic overview of this pathway, as assumed from knowledge in Arabidopsis (; ), is shown on the right. Color bars as displayed by the MapMan tool were copied to and aligned in Microsoft PowerPoint. The color scale next to the panel indicates transcript levels, with red representing an increase and blue representing a decrease in transcript levels. The colors saturate at 4-fold change. Details on the assignment of individual POCI identifiers to genes shown are listed in Supplemental Table S3. Without ethylene binding, the ethylene receptor complexes in the endoplasmic reticulum membrane activate CTR1. RTE1 acts as a negative regulator of ethylene response by regulating the ethylene receptor ETR1. CTR1 is proposed to be a MKKK that activates a cytosolic kinase signaling cascade, leading to phosphorylation of residues Thr-592 and Thr-546 of the transcription factors EIN3 and EIL1 in the nucleus as well as the inhibition of membrane-bound protein EIN2. Phosphorylated EIN3 and EIL1 interact with F-box proteins EBF1 and EBF2, resulting in constant degradation of the transcription factors and thus suppression of ethylene signaling. EIN5/XRN4 indirectly influences transcript levels of EBF1 and EBF2. Upon binding of ethylene, CTR1 is inactivated, which leads to inactivation of the CTR1-MAPK signaling and activation of another kinase signaling cascade involving MKK9, MPK3, and MPK6 and probably an as yet unknown MKKK. This cascade leads to the phosphorylation of residues Thr-176 and Thr-176 of EIN3 and EIL1, presumably resulting in increased stability because of a reduced interaction with EBF1 and EBF2. Membrane-bound protein EIN2 also positively influences EIN3 accumulation through a mechanism that has not been elucidated yet. EIN3/EIL1 activates ethylene responses both directly and indirectly through expression of the transcriptional activator ERF1. CTR1, Constitutive triple response 1; ERS, ethylene response sensor; MKK, mitogen-activated protein (MAP) kinase kinase; MKKK, MAP kinase kinase kinase; MPK, MAP protein kinase; RBX, RING box protein; RTE1, reversion to ethylene sensitivity 1; SCF complex, SKP1-cullin-F-box complex; SKP1, S-phase kinase-associated protein 1; XRN4, exoribonuclease 4.
Paper: Reactivation of Meristem Activity and Sprout Growth in Potato Tubers Require Both Cytokinin and Gibberellin. Anja Hartmann, et al. Plant Physiol. 2011 Feb;155(2):776-796. PMC3032466, F12
Pathway figure: Expression of ethylene signaling genes in wild-type (WT) and CKX-4 tubers after GA3-induced tuber sprouting
